GALNT14: pathway-derived functional interactions
Reactome functional interaction network. Organism: Homo sapiens.

- GALNT14 acts on [catalysis] MUC1, MUC12, MUC13, MUC15, MUC16, MUC17, MUC19, MUC2, MUC20, MUC21, MUC3A, MUC3B, MUC4, MUC5AC, MUC5B, MUC6, MUC7, MUCL1.